Possible Homo sapiens genes, matched automatically to the figure's text: RHOA, CDC42, DAGLA, NAPEPLD, DAGLB

Caption: (A) Pyramidal cells emit the first axons in cerebral circuits. They exhibit moderate CB1R expression with these receptors distributed all along the axis of the elongating axon. Sn-1-diacylglycerol lipases (DAGLα/β) are co-expressed in excitatory axons permitting cell-autonomous endocannabinoid (eCB) signaling that drives axonal elongation. Target-derived 2-arachidonoylglycerol (2-AG) might act as an additional attractive force. (B) Later-arriving GABAergic axons do not express DAGLs in their growth cones, but do express high levels of CB1Rs that sense a microenvironment that contains hotspots of 2-AG emanating from excitatory afferents (red shading). In these neurons, upon eCB stimulation, CB1Rs are removed from motile filopodia and translocated to the central growth cone domain where they activate the extracellular signal-regulated kinase 1/2 (Erk1/2) pathway, and RhoA GTPases. RhoA activation leads to a collapsing response on the side of the growth cone facing the eCB gradient thus contributing to growth cone steering decisions. Consequently, GABAergic axons target specific dendritic domains of postsynaptic neurons whose subcellular distribution and size are defined by excitatory afferents. Abbreviations: AEA, 2-arachidonoylethaloamine/anandamide; CB1R, CB1 cannabinoid receptor; CRIP1a, cannabinoid receptor interacting protein 1a; NAPE-PLD, N-acyl-phosphatidylethanolamine-selective phospholipase D; RhoA/Cdc42/Rac, members of the Rho family of small GTPases
Paper: Wiring and firing neuronal networks: Endocannabinoids take center stage. Tibor HARKANY, et al. Curr Opin Neurobiol. ;18(3):338-345. PMC3928023, F3
Pathway figure: Wiring and firing neuronal networks: Endocannabinoids take center stage
